Curated chemical-gene interactions, Comparative Toxicogenomics Database
Organism: Ovis aries

Interactions in context:
- the compound inhibits the reaction [LHB protein results in increased phosphorylation of MAPK1 protein] (PMID 22875961)
- the compound inhibits the reaction [LHB protein results in increased phosphorylation of MAPK3 protein] (PMID 22875961)

Compound: 2-(2-amino-3-methoxyphenyl)-4H-1-benzopyran-4-one (MeSH C093973)
